Candidate Homo sapiens genes, from OCR of the figure and alias matching: NRG3, ERBB4, RUNX2

Caption: Peripheral nerve injury exacerbated progression of muscle HO, caused by the release of NRG3, which induced osteogenic differentiation of FAPs via the ErbB4/PI3K/Akt signaling pathway. NRG3, Neuregulin 3. HO, heterotopic ossification
Paper: Denervation‑induced NRG3 aggravates muscle heterotopic ossification via the ErbB4/PI3K/Akt signaling pathway. Lin Ma, et al. Mol Med Rep. 2025 Jan;31(1). PMC11529186, F6
Pathway figure: Peripheral nerve injury exacerbated progression of muscle HO, caused by the release of NRG3, which induced osteogenic differentiation of FAPs via the ErbB4/PI3K/Akt signaling pathway
